MNXR164148: glycoprotein 2-beta-D-xylosyltransferase

Reaction: UDP (MNXM1102128) + H(+) (MNXM1) + a beta-D-GlcNAc-(1->2)-alpha-D-Man-(1->3)-[alpha-D-Man-(1->3)-[alpha-D-Man-(1->6)]-alpha-D-Man-(1->6)]-[beta-D-Xyl-(1->2)]-beta-D-Man-(1->4)-beta-D-GlcNAc-(1->4)-alpha-D-GlcNAc-N-Asn-[protein] (MNXM743932) = UDP-alpha-D-xylose (MNXM1363954) + N(4)-{beta-D-GlcNAc-(1->2)-alpha-D-Man-(1->3)-[alpha-D-Man-(1->3)-[alpha-D-Man-(1->6)]-alpha-D-Man-(1->6)]-beta-D-Man-(1->4)-beta-D-GlcNAc-(1->4)-beta-D-GlcNAc}-L-Asn residue (MNXM728413)
Mass and charge balanced.
EC numbers: 2.4.2.38 (glycoprotein 2-beta-D-xylosyltransferase)

The same reaction in each source database:
- MetaCyc RXN-19005: UDP-alpha-D-xylose + Man5(GlcNAc)3-[protein] => a beta-D-GlcNAc-(1->2)-alpha-D-Man-(1->3)-[alpha-D-Man-(1->3)-[alpha-D-Man-(1->6)]-alpha-D-Man-(1->6)]-[beta-D-Xyl-(1->2)]-beta-D-Man-(1->4)-beta-D-GlcNAc-(1->4)-alpha-D-GlcNAc-N-Asn-[protein] + H+ + UDP
- ModelSEED rxn41434: UDP-xylose + Mannosyl5-N-acetyl-glucosamine2-R = UDP + Man5-GlcNAc3-Xyl-Proteins
